The hexosamine biosynthesis pathway (HBP)
Hexosamine Flux, the O-GlcNAc Modification, and the Development of Insulin Resistance in Adipocytes. Chin Fen Teo, et al. Mol Cell Endocrinol. ;318(1-2):44-53. PMC2855202, F1

The hexosamine biosynthesis pathway (HBP). The HBP is posed to act as a “glucose sensor” since the synthesis of UDP-GlcNAc relies on the incorporation of products from glucose, amino acid (glutamine), fatty acid (acetyl-CoA), and nucleotide (uridine) metabolism. While the majority of the glucose entering the cell is committed to glycogen synthesis, the pentose phosphate pathway and glycolysis, 2 to 5 % of it enters the HBP for the formation of UDP-GlcNAc, a precursor for a variety of glycosylations, including O-GlcNAc modification. As is typical to metabolic pathways, the first and rate-limiting enzyme, GFAT, is negatively regulated by the end product, UDP-GlcNAc. Although the HBP requires several enzymatic steps, the two most well-studied enzymes (depicted in bold) in terms of insulin resistance are GFAT, the rate-limiting enzyme, and Emeg32.
